Glycolysis in Geotalea daltonii (strain DSM 22248 / JCM 15807 / FRC-32) (Geobacter daltonii)

Class: Carbohydrate degradation

Sub-pathway: D-glyceraldehyde 3-phosphate and glycerone phosphate from D-glucose
Step 2 of 4: Glucose-6-phosphate isomerase, gene pgi (Geob_1498), UniProt B9M5A2, EC 5.3.1.9
  alpha-D-glucose 6-phosphate = beta-D-fructose 6-phosphate [RHEA:11816]
  Location: Cytoplasm
  Evidence for the pathway: by sequence model

Sub-pathway: pyruvate from D-glyceraldehyde 3-phosphate
Step 2 of 5: Phosphoglycerate kinase, gene pgk (Geob_2898), UniProt B9M2C3, EC 2.7.2.3
  (2R)-3-phosphoglycerate + ATP = (2R)-3-phospho-glyceroyl phosphate + ADP [RHEA:14801]
  Location: Cytoplasm
  Evidence for the pathway: by sequence model
Step 4 of 5: Enolase, gene eno (Geob_3099), UniProt B9M3M1, EC 4.2.1.11
  (2R)-2-phosphoglycerate = phosphoenolpyruvate + H2O [RHEA:10164]
  Cofactors: Mg(2+)
  Location: Cytoplasm. Secreted. Cell surface
  Evidence for the pathway: by sequence model
